Caption: (A) Signaling diagram of the convergence of iron restriction and IFN-γ on PU.1. Iron restriction is postulated to contribute through its known capacity to enhance PKCα/β activation (), and IFN-γ through a documented IRF1/PU.1 transcriptional pathway (). (B) A threshold-based mechanism, in which iron restriction and inflammatory signaling separately do not elevate PU.1 in early erythroid progenitors enough to constrain erythroid output. In combination, however, these stimuli cause PU.1 levels to exceed a critical repressive threshold and compromise erythropoietic capacity. IC restores erythropoietic capacity by retaining erythroid PU.1 levels below this critical threshold.
Paper: Isocitrate ameliorates anemia by suppressing the erythroid iron restriction response. Chanté L. Richardson, et al. J Clin Invest. 2013 Aug 1;123(8):3614-3623. PMC3726169, Figure 6
Pathway figure: Isocitrate ameliorates anemia by suppressing the erythroid iron restriction response
